Organism: Pseudomonas aeruginosa PAO1
Source: Abasy Atlas

Repressed targets (5):
- nalC (PA3721), NalC protein: strong evidence
- mexT (PA2492), transcriptional regulator MexT: strong evidence
- mexB (PA0426), resistance-nodulation-cell division (RND) multidrug efflux transporter MexB: strong evidence
- oprM (PA0427), multidrug ABC transporter: strong evidence
- mexA (PA0425), resistance-nodulation-cell division (RND) multidrug efflux membrane fusion protein MexA: strong evidence

Regulon: mexR regulon
Regulator gene: PA0424, multidrug resistance operon repressor MexR
